Glucosylceramidase (Gba1a, UniProt Q95SL4)

Organism: not recorded
EC: 3.2.1.45

Reactions catalysed
Glucosylceramide + Water => Ceramide (d18:1/18:0) + D-Glucose